PPARGC1A (peroxisome proliferator-activated receptor gamma, coactivator 1 alpha)
Signalling relations curated in SPIKE. Organism: Homo sapiens.

Upstream: FOXL2 activates (+) PPARGC1A by transcription regulation [Batista 2007, PMID 17360647]
Upstream: FBXW7 inhibits (-) PPARGC1A by ubiquitination [Tan 2008, PMID 18541364]
Downstream: PPARGC1A activates (+) GABPA by transcription regulation [Mootha 2004, PMID 15100410]
Downstream: PPARGC1A activates (+) ESRRA by transcription regulation [Mootha 2004, PMID 15100410]
Interacts with: ESRRG [PMID 19171140]; BCL6 (Y2H) [PMID 17145710]; PPARG (IP) [PMID 9529258, 19631645]; LRPPRC (IP) [PMID 17050673]; TWIST1 [PMID 15030764]